Relations of Homo sapiens LIFR in Comparative Toxicogenomics Database, through Pathway Commons
Gene-to-gene relations here were derived automatically, often by joining two papers through a shared chemical. They need not mean that one gene acts on the other.

LIFR has its expression controlled by INS [PMID 28628672]; NOG [PMID 27188386].
LIFR has its state changed by ABCB1 [PMID 25728017, 28903495]; ALAD [PMID 16341691, 19515364, 20510440, 28903495, 30025905, 30081045]; ALDH2 [PMID 28212632, 28903495]; BACH1 [PMID 28903495, 36096218]; GCLM [PMID 25728017, 28903495]; GSTT1 [PMID 25728017, 28903495]; HECTD4 [PMID 28212632, 28903495]; MT2A [PMID 22005883, 28903495]; MYL2 [PMID 28212632, 28903495]; SLC11A2 [PMID 25483413, 28903495]; SLC4A7 [PMID 17687451, 28903495]; STIM1 [PMID 24953315, 28903495]; TRPC1 [PMID 24953315, 28903495]; VDR [PMID 19515364, 20692022, 23433214, 28903495].
LIFR is affected by 17beta-estradiol [PMID 21185374]; 17beta-hydroxy-5alpha-androstan-3-one [PMID 29581250]; 2,3,7,8-tetrachlorodibenzodioxine [PMID 19770486, 20106945, 20959002, 21296121, 26290441, 28922406 and 1 more]; 3-isobutyl-1-methyl-7H-xanthine [PMID 28628672]; Arsenic [PMID 24675094]; CGP 52608 [PMID 28238834]; Glyphosate [PMID 31295307]; S-(1,2-dichlorovinyl)-L-cysteine [PMID 35811015]; acrolein [PMID 32699268]; aflatoxin B1 [PMID 22100608, 27153756]; all-trans-retinoic acid [PMID 21934132, 23830798]; alpha-pinene [PMID 32699268]; aristolochic acid A [PMID 33212167]; asbestos [PMID 17297452]; belinostat [PMID 27188386]; benzo[a]pyrene [PMID 19770486, 21632981, 26238291, 27901495]; benzo[a]pyrene diol epoxide I [PMID 19150397, 20018196, 26238291]; bis(2-ethylhexyl) phthalate [PMID 28286118, 31163220]; bisphenol A [PMID 28628672]; cadmium atom [PMID 35301059]; calcitriol [PMID 21592394]; carbamazepine [PMID 25979313]; cisplatin [PMID 20705681]; cyclosporin A [PMID 19770486, 20106945, 25562108]; dexamethasone [PMID 28628672].
LIFR is affected by dicrotophos [PMID 28302478]; dorsomorphin [PMID 27188386]; doxorubicin [PMID 29803840]; entinostat [PMID 26272509, 27188386]; gemcitabine [PMID 17039268]; indometacin [PMID 28628672]; lead(0) [PMID 28903495]; letrozole [PMID 21851939]; lipopolysaccharide [PMID 17321000, 35811015]; mercury dibromide [PMID 26272509, 27188386]; methylmercury chloride [PMID 23179753, 26272509, 27188386, 28001369]; nickel sulfate [PMID 22714537]; oxybenzone [PMID 36581016]; ozone [PMID 32699268]; p-chloromercuribenzoic acid [PMID 26272509, 27188386]; paclitaxel [PMID 20705681]; panobinostat [PMID 26272509, 27188386]; paracetamol [PMID 25458485]; perfluorooctanoic acid [PMID 37738295]; phenylmercury acetate [PMID 26272509, 27188386]; polychlorobiphenyl [PMID 21334430]; quercetin [PMID 21632981]; rofecoxib [PMID 17070997]; sodium arsenite [PMID 22714537]; tert-butyl hydroperoxide [PMID 15336504].
LIFR is affected by testosterone [PMID 21592394]; trichostatin A [PMID 24935251, 26272509, 27188386]; urethane [PMID 28818685]; valproic acid [PMID 23179753, 25979313, 26272509, 27188386, 28001369, 29154799 and 1 more]; volatile organic compound [PMID 32699268].
LIFR is in a complex with RORA.